GOSR1: innate immunity interactions
Curated in InnateDB. Organism: Homo sapiens.

ARG1 physically associates with GOSR1 (physical association). anti tag coimmunoprecipitation, epithelial cell, embryonic kidney cell line, PMID 20562859